papain
KEGG ortholog K06000
EC: 3.4.22.2

Functional classification
* KEGG Orthology (KO) > Brite Hierarchies > Protein families: metabolism > Peptidases and inhibitors
* KEGG Orthology (KO) > Brite Hierarchies > Protein families: genetic information processing > Chaperones and folding catalysts
* Enzymes > 3. Hydrolases > 3.4  Acting on peptide bonds (peptidases) > 3.4.22  Cysteine endopeptidases > 3.4.22.2  papain
* Peptidases and inhibitors > Cysteine peptidases > Family C1: papain family
* Chaperones and folding catalysts > Intramolecular chaperones > Papain family

References
* Cohen LW et al. Cloning and sequencing of papain-encoding cDNA. Gene 48:219-27 (1986) PMID:2881845
